(11E)-tetradec-11-enol (cpd33839) in ModelSEED biochemistry

formula C14H28O, charge 0, mass 212.375; SMILES CC/C=C/CCCCCCCCCCO; InChIKey YGHAIPJLMYTNAI-ONEGZZNKSA-N

Synonyms: (11E)-tetradecenol; trans-tetradec-11-enol

MetaCyc CPD-17811

Formed in:
- 2 NADPH + 2 H+ + (11E)-Tetradecenoyl-CoA <=> 2 NADP + CoA + (11E)-tetradec-11-enol (rxn46476)
Consumed in:
- Acetyl-CoA + (11E)-tetradec-11-enol <=> CoA + (11E)-tetradec-11-en-1-yl acetate (rxn40548)